Beta-1,3-galactosyl-O-glycosyl-glycoprotein beta-1,6-N-acetylglucosaminyltransferase 4 (gene GCNT4, UniProt Q9P109, HMDBP11744, locus 5q12); also called Core 2-branching enzyme 3, Core2-GlcNAc-transferase 3, C2GnT3

Organism: Homo sapiens
EC: 2.4.1.102
Specific function: Glycosyltransferase that mediates core 2 O-glycan branching, an important step in mucin-type biosynthesis. Does not have core 4 O-glycan or I-branching enzyme activity.

Reactions:
Uridine diphosphate-N-acetylglucosamine + beta-D-galactosyl-1,3-N-acetyl-D-galactosaminyl-R = Uridine 5'-diphosphate + beta-D-galactosyl-1,3-(N-acetyl-beta-D-glucosaminyl-1,6)-N-acetyl-D-galactosaminyl-R (experimental data)
UDP-N-acetyl-D-glucosamine + T antigen = UDP+ (experimental data; R05912)

Pathways:
Mucin type O-glycan biosynthesis (map00512); protein glycosylation

Associated metabolites:
Uridine diphosphate-N-acetylglucosamine; Uridine 5'-diphosphate

Gene Ontology:
Biological process: tissue morphogenesis; kidney morphogenesis; homeostasis of number of cells; thyroid hormone metabolic process; inter-male aggressive behavior; O-glycan processing; post-translational protein modification
Cellular component: Golgi membrane; integral to membrane
Molecular function: N-acetyllactosaminide beta-1,6-N-acetylglucosaminyltransferase activity; beta-1,3-galactosyl-O-glycosyl-glycoprotein beta-1,6-N-acetylglucosaminyltransferase activity